TNK1 (Homo sapiens): relations recorded in Comparative Toxicogenomics Database

TNK1 is affected by 17beta-hydroxy-17-methylestra-4,9,11-trien-3-one [PMID 17010675]; Licochalcone B [PMID 33647349]; Resveratrol [PMID 23557933]; Selenium [PMID 19244175]; acrylamide [PMID 32763439]; aristolochic acid A [PMID 33212167]; benzo[a]pyrene [PMID 27901495]; bis(2-chloroethyl) sulfide [PMID 19845377]; calcitriol [PMID 26485663]; coumarin [PMID 35688186]; leflunomide [PMID 28988120]; nickel subsulfide [PMID 12760830]; rigosertib [PMID 25472472]; sodium dichromate [PMID 12760830]; valproic acid [PMID 29154799].